Ortholog: photosystem I subunit III
KEGG ortholog K02694
Symbol: psaF

Pathways:
Photosynthesis (map00195)
Metabolic pathways (map01100)

Modules:
Photosystem I (M00163)

Functional classification:
KEGG Orthology (KO) > Brite Hierarchies > Protein families: metabolism > Photosynthesis proteins
Photosynthesis proteins > Photosystem and electron transport system > Photosystem I (P700 chlorophyll a) [OT] > Main subunits

Genes in model organisms:
Arabidopsis thaliana (thale cress): PSAF
Oryza sativa japonica (Japanese rice): 4334300
Synechocystis sp. PCC 6803: psaF

References:
Haldrup A et al. Down-regulation of the PSI-F subunit of photosystem I (PSI) in Arabidopsis thaliana. The PSI-F subunit is essential for photoautotrophic growth and contributes to antenna function. J Biol Chem 275:31211-8 (2000) doi:10.1074/jbc.M002933200
